Pathway: Diabetic cardiomyopathy - Homo sapiens (human)
KEGG pathway hsa05415
Organism: Homo sapiens (human) (Eukaryotes > Animals > Mammals > Primates)
Class: Human Diseases > Cardiovascular disease

Diabetic cardiomyopathy has been defined as left ventricular dysfunction that occurs among patients with diabetes mellitus independent of a recognized cause such as coronary artery disease or hypertension. The pathogenesis of diabetic cardiomyopathy broadly involves hyperglycemia, increased circulating fatty acids, and insulin resistance contributing to reactive oxygen species (ROS) generation, mitochondrial dysfunction, impaired calcium metabolism, Renin-Angiotensin System (RAS) activation, and altered substrate metabolism. These effects result in cardiac fibrosis, hypertrophy, cardiomyocyte death, contractile dysfunction, endothelial cell damage and eventually heart failure. In the process of cardiac fibrosis, cardiac fibroblasts are the final effector cell.

Interactions and regulation
- Key: -> activation, -| inhibition, => induced expression, =| repressed expression, --- binding, -+- dissociation, ..> indirect effect, -/- lost interaction, ... state change.
- UDP-N-acetyl-alpha-D-glucosamine -> CAMK2A group (CAMK2A, CAMK2B, CAMK2D, CAMK2G); TNNI3; PLN
- UDP-N-acetyl-alpha-D-glucosamine -| SP1
- CAMK2A group -> RYR2
- SP1 -> ATP2A1/ATP2A2/ATP2A3 (indirect effect)
- PRKCB -> NFKB1/RELA (indirect effect)
- NFKB1/RELA => MMP2/MMP9; COL1A1/COL1A2/COL3A1; TGFB1/TGFB2/TGFB3
- NFKB1/RELA -> AGT; REN; CMA1 (indirect effect)
- [Protein]-N(epsilon)-(carboxymethyl)lysine/[Protein]-N(epsilon)-(carboxyethyl)lysine/[Protein]-pyrraline -> NFKB1/RELA (indirect effect)
- [Protein]-N(epsilon)-(carboxymethyl)lysine/[Protein]-N(epsilon)-(carboxyethyl)lysine/[Protein]-pyrraline -> AGER
- AGER -> MAPK14 group (MAPK14, MAPK11, MAPK13, MAPK12); the complex of CYBB + CYBA + NCF1 + NCF2 + RAC1/RAC2 + NCF4; NFKB1/RELA; MAPK8/MAPK9/MAPK10 (indirect effect)
- REN -> Angiotensin I
- Hydrogen peroxide/Superoxide -> NFKB1/RELA (indirect effect)
- CMA1 -> Angiotensin II
- AGTR1 -> the complex of CYBB + CYBA + NCF1 + NCF2 + RAC1/RAC2 + NCF4 (indirect effect)
- Fatty acid -> PPARA
- PPARA => CPT1B; PDK2/PDK3/PDK4; CD36
- INS -> INSR
- INSR -> IRS1 (phosphorylation)
- IRS1 -/- PIK3CA group (PIK3CA, PIK3CB, PIK3CD, PIK3R1, PIK3R2, PIK3R3)
- PIK3CA group -/- Phosphatidylinositol-3,4,5-trisphosphate
- Phosphatidylinositol-3,4,5-trisphosphate -> AKT3/AKT1/AKT2
- AKT3/AKT1/AKT2 -> MTOR (indirect effect)
- AKT3/AKT1/AKT2 -> TBC1D4 (phosphorylation)
- AKT3/AKT1/AKT2 -/- GSK3B
- GSK3B -| GYS1/GYS2 (phosphorylation)
- GYS1/GYS2 -> Starch
- PTEN -| Phosphatidylinositol-3,4,5-trisphosphate (dephosphorylation)
- N-Acylsphingosine -> PRKCA/PRKCD; PTPA; PPP1CA/PPP1CB/PPP1CC; CTSD; PRKCZ
- PRKCA/PRKCD -| IRS1 (phosphorylation)
- PDK2/PDK3/PDK4 -| PDHA1/PDHA2/PDHB
- Hydrogen peroxide -> PPIF group (PPIF, SLC25A4, SLC25A5, SLC25A6, VDAC1, VDAC2, VDAC3, SLC25A31)
- Hydrogen peroxide/Superoxide -> PRKCA/PRKCB/PRKCG (indirect effect)
- PRKCA/PRKCB/PRKCG -| NOS3 (indirect effect)
- NOS3 -> Nitric oxide
- UDP-N-acetyl-alpha-D-glucosamine -| NOS3
- PARP1 -| GAPDH
- TGFB1/TGFB2/TGFB3 -> TGFBR1/TGFBR2
- TGFBR1/TGFBR2 -> SMAD2/SMAD3
- SMAD2/SMAD3 => TGFB1/TGFB2/TGFB3; COL1A1/COL1A2/COL3A1; MMP2/MMP9
- ACE -> Angiotensin II
- Angiotensin II -> AGTR1
- AGTR1 -> PLCB1 group (PLCB1, PLCB2, PLCB3, PLCB4) (indirect effect)
- D-Glucose -> PRKCB (indirect effect)
- PRKCB -> TGFB1/TGFB2/TGFB3; COL1A1/COL1A2/COL3A1; MMP2/MMP9 (indirect effect)
- Diacylglycerol -> PLCB1 group; PRKCB
- D-Glucose -| G6PD (indirect effect)
- G6PD -/- NADPH
- GSR -/- Glutathione

Genes
- AKT3 (10000): AKT serine/threonine kinase 3 [K04456; EC 2.7.11.1]
- NDUFC2-KCTD14 (100532726): NDUFC2-KCTD14 readthrough [K03968]
- PPIF (10105): peptidylprolyl isomerase F [K09565; EC 5.2.1.8]
- ATP5PD (10476): ATP synthase peripheral stalk subunit d [K02138]
- 107984365: cytochrome c oxidase subunit NDUFA4-like [K03948]
- UQCR11 (10975): ubiquinol-cytochrome c reductase, complex III subunit XI [K00420]
- P3R3URF-PIK3R3 (110117499): P3R3URF-PIK3R3 readthrough [K02649]
- CMA1 (1215): chymase 1 [K01329; EC 3.4.21.39]
- COX6B2 (125965): cytochrome c oxidase subunit 6B2 [K02267]
- NDUFA11 (126328): NADH:ubiquinone oxidoreductase subunit A11 [K03956]
- COL1A1 (1277): collagen type I alpha 1 chain [K06236]
- COL1A2 (1278): collagen type I alpha 2 chain [K06236]
- COL3A1 (1281): collagen type III alpha 1 chain [K06236, K19720]
- COX4I1 (1327): cytochrome c oxidase subunit 4I1 [K02263]
- COX5B (1329): cytochrome c oxidase subunit 5B [K02265]
- COX6A1 (1337): cytochrome c oxidase subunit 6A1 [K02266]
- COX6A2 (1339): cytochrome c oxidase subunit 6A2 [K02266]
- COX6B1 (1340): cytochrome c oxidase subunit 6B1 [K02267]
- COX6C (1345): cytochrome c oxidase subunit 6C [K02268]
- COX7A1 (1346): cytochrome c oxidase subunit 7A1 [K02270]
- COX7A2 (1347): cytochrome c oxidase subunit 7A2 [K02270]
- COX7B (1349): cytochrome c oxidase subunit 7B [K02271]
- COX7C (1350): cytochrome c oxidase subunit 7C [K02272]
- COX8A (1351): cytochrome c oxidase subunit 8A [K02273]
- CPT1B (1375): carnitine palmitoyltransferase 1B [K19523; EC 2.3.1.21]
- CPT2 (1376): carnitine palmitoyltransferase 2 [K08766; EC 2.3.1.21]
- PARP1 (142): poly(ADP-ribose) polymerase 1 [K24070; EC 2.4.2.30]
- MAPK14 (1432): mitogen-activated protein kinase 14 [K04441; EC 2.7.11.24]
- CTSD (1509): cathepsin D [K01379; EC 3.4.23.5]
- CYBA (1535): cytochrome b-245 alpha chain [K08009]
- CYBB (1536): cytochrome b-245 beta chain [K21421; EC 1.-.-.-]
- CYC1 (1537): cytochrome c1 [K00413]
- ACE (1636): angiotensin I converting enzyme [K01283; EC 3.4.15.1]
- COX7B2 (170712): cytochrome c oxidase subunit 7B2 [K02271]
- AGER (177): advanced glycosylation end-product specific receptor [K19722]
- AGT (183): angiotensinogen [K09821]
- AGTR1 (185): angiotensin II receptor type 1 [K04166]
- AKT1 (207): AKT serine/threonine kinase 1 [K04456; EC 2.7.11.1]
- AKT2 (208): AKT serine/threonine kinase 2 [K04456; EC 2.7.11.1]
- PLCB1 (23236): phospholipase C beta 1 [K05858; EC 3.1.4.11]
- MTOR (2475): mechanistic target of rapamycin kinase [K07203; EC 2.7.11.1]
- G6PD (2539): glucose-6-phosphate dehydrogenase [K00036; EC 1.1.1.49, 1.1.1.363]
- MPC2 (25874): mitochondrial pyruvate carrier 2 [K22139]
- GAPDH (2597): glyceraldehyde-3-phosphate dehydrogenase [K00134; EC 1.2.1.12]
- GFPT1 (2673): glutamine--fructose-6-phosphate transaminase 1 [K00820; EC 2.6.1.16]
- UQCRQ (27089): ubiquinol-cytochrome c reductase complex III subunit VII [K00418]
- SLC25A4 (291): solute carrier family 25 member 4 [K05863]
- SLC25A5 (292): solute carrier family 25 member 5 [K05863]
- SLC25A6 (293): solute carrier family 25 member 6 [K05863]
- GSK3B (2932): glycogen synthase kinase 3 beta [K03083; EC 2.7.11.26]
- GSR (2936): glutathione-disulfide reductase [K00383; EC 1.8.1.7]
- UQCR10 (29796): ubiquinol-cytochrome c reductase, complex III subunit X [K00419]
- GYS1 (2997): glycogen synthase 1 [K00693; EC 2.4.1.11]
- GYS2 (2998): glycogen synthase 2 [K00693; EC 2.4.1.11]
- COX8C (341947): cytochrome c oxidase subunit 8C [K02273]
- MPC1L (347411): mitochondrial pyruvate carrier 1 like [K22138]
- INS (3630): insulin [K04526]
- INSR (3643): insulin receptor [K04527; EC 2.7.10.1]
- IRS1 (3667): insulin receptor substrate 1 [K16172]
- NDUFS7 (374291): NADH:ubiquinone oxidoreductase core subunit S7 [K03940; EC 7.1.1.2]
- SMAD2 (4087): SMAD family member 2 [K04500]
- SMAD3 (4088): SMAD family member 3 [K04500, K23605]
- MMP2 (4313): matrix metallopeptidase 2 [K01398; EC 3.4.24.24]
- MMP9 (4318): matrix metallopeptidase 9 [K01403; EC 3.4.24.35]
- UQCRHL (440567): ubiquinol-cytochrome c reductase hinge protein like [K00416]
- MT-ATP6 (4508): ATP synthase F0 subunit 6 [K02126]
- MT-ATP8 (4509): ATP synthase F0 subunit 8 [K02125]
- MT-CO1 (4512): cytochrome c oxidase subunit I [K02256; EC 7.1.1.9]
- MT-CO2 (4513): cytochrome c oxidase subunit II [K02261]
- MT-CO3 (4514): cytochrome c oxidase subunit III [K02262]
- MT-CYB (4519): cytochrome b [K00412]
- MT-ND1 (4535): NADH dehydrogenase subunit 1 [K03878; EC 7.1.1.2]
- MT-ND2 (4536): NADH dehydrogenase subunit 2 [K03879; EC 7.1.1.2]
- MT-ND3 (4537): NADH dehydrogenase subunit 3 [K03880; EC 7.1.1.2]
- MT-ND4 (4538): NADH dehydrogenase subunit 4 [K03881; EC 7.1.1.2]
- MT-ND4L (4539): NADH dehydrogenase subunit 4L [K03882; EC 7.1.1.2]
- MT-ND5 (4540): NADH dehydrogenase subunit 5 [K03883; EC 7.1.1.2]
- MT-ND6 (4541): NADH dehydrogenase subunit 6 [K03884; EC 7.1.1.2]
- NCF2 (4688): neutrophil cytosolic factor 2 [K08010]
- NCF4 (4689): neutrophil cytosolic factor 4 [K08012]
- NDUFA1 (4694): NADH:ubiquinone oxidoreductase subunit A1 [K03945]
- NDUFA2 (4695): NADH:ubiquinone oxidoreductase subunit A2 [K03946]
- NDUFA3 (4696): NADH:ubiquinone oxidoreductase subunit A3 [K03947]
- COXFA4 (4697): cytochrome c oxidase associated subunit FA4 [K03948]
- NDUFA5 (4698): NADH:ubiquinone oxidoreductase subunit A5 [K03949]
- NDUFA6 (4700): NADH:ubiquinone oxidoreductase subunit A6 [K03950]
- NDUFA7 (4701): NADH:ubiquinone oxidoreductase subunit A7 [K03951]
- NDUFA8 (4702): NADH:ubiquinone oxidoreductase subunit A8 [K03952]
- NDUFA9 (4704): NADH:ubiquinone oxidoreductase subunit A9 [K03953]
- NDUFA10 (4705): NADH:ubiquinone oxidoreductase subunit A10 [K03954]
- NDUFAB1 (4706): NADH:ubiquinone oxidoreductase subunit AB1 [K03955]
- NDUFB1 (4707): NADH:ubiquinone oxidoreductase subunit B1 [K03957]
- NDUFB2 (4708): NADH:ubiquinone oxidoreductase subunit B2 [K03958]
- NDUFB3 (4709): NADH:ubiquinone oxidoreductase subunit B3 [K03959]
- NDUFB4 (4710): NADH:ubiquinone oxidoreductase subunit B4 [K03960]
- NDUFB5 (4711): NADH:ubiquinone oxidoreductase subunit B5 [K03961]
- NDUFB6 (4712): NADH:ubiquinone oxidoreductase subunit B6 [K03962]
- NDUFB7 (4713): NADH:ubiquinone oxidoreductase subunit B7 [K03963]
- NDUFB8 (4714): NADH:ubiquinone oxidoreductase subunit B8 [K03964]
- NDUFB9 (4715): NADH:ubiquinone oxidoreductase subunit B9 [K03965]
- NDUFB10 (4716): NADH:ubiquinone oxidoreductase subunit B10 [K03966]
- NDUFC1 (4717): NADH:ubiquinone oxidoreductase subunit C1 [K03967]
- NDUFC2 (4718): NADH:ubiquinone oxidoreductase subunit C2 [K03968]
- NDUFS1 (4719): NADH:ubiquinone oxidoreductase core subunit S1 [K03934; EC 7.1.1.2]
- NDUFS2 (4720): NADH:ubiquinone oxidoreductase core subunit S2 [K03935; EC 7.1.1.2]
- NDUFS3 (4722): NADH:ubiquinone oxidoreductase core subunit S3 [K03936; EC 7.1.1.2]
- NDUFV1 (4723): NADH:ubiquinone oxidoreductase core subunit V1 [K03942; EC 7.1.1.2]
- NDUFS4 (4724): NADH:ubiquinone oxidoreductase subunit S4 [K03937]
- NDUFS5 (4725): NADH:ubiquinone oxidoreductase subunit S5 [K03938]
- NDUFS6 (4726): NADH:ubiquinone oxidoreductase subunit S6 [K03939]
- NDUFS8 (4728): NADH:ubiquinone oxidoreductase core subunit S8 [K03941; EC 7.1.1.2]
- NDUFV2 (4729): NADH:ubiquinone oxidoreductase core subunit V2 [K03943; EC 7.1.1.2]
- NDUFV3 (4731): NADH:ubiquinone oxidoreductase subunit V3 [K03944]
- NFKB1 (4790): nuclear factor kappa B subunit 1 [K02580]
- NOS3 (4846): nitric oxide synthase 3 [K13242; EC 1.14.13.39]
- ATP2A1 (487): ATPase sarcoplasmic/endoplasmic reticulum Ca2+ transporting 1 [K05853; EC 7.2.2.10]
- ATP2A2 (488): ATPase sarcoplasmic/endoplasmic reticulum Ca2+ transporting 2 [K05853; EC 7.2.2.10]
- ATP2A3 (489): ATPase sarcoplasmic/endoplasmic reticulum Ca2+ transporting 3 [K05853; EC 7.2.2.10]
- ATP5F1A (498): ATP synthase F1 subunit alpha [K02132]
- ATP5F1B (506): ATP synthase F1 subunit beta [K02133; EC 7.1.2.2]
- ATP5F1C (509): ATP synthase F1 subunit gamma [K02136]
- NDUFA13 (51079): NADH:ubiquinone oxidoreductase subunit A13 [K11353]
- ATP5F1D (513): ATP synthase F1 subunit delta [K02134]
- ATP5F1E (514): ATP synthase F1 subunit epsilon [K02135]
- ATP5PB (515): ATP synthase peripheral stalk-membrane subunit b [K02127]
- ATP5MC1 (516): ATP synthase membrane subunit c locus 1 [K02128]
- PDHA1 (5160): pyruvate dehydrogenase E1 subunit alpha 1 [K00161; EC 1.2.4.1]
- PDHA2 (5161): pyruvate dehydrogenase E1 subunit alpha 2 [K00161; EC 1.2.4.1]
- PDHB (5162): pyruvate dehydrogenase E1 subunit beta [K00162; EC 1.2.4.1]
- PDK2 (5164): pyruvate dehydrogenase kinase 2 [K00898; EC 2.7.11.2]
- PDK3 (5165): pyruvate dehydrogenase kinase 3 [K00898; EC 2.7.11.2]
- PDK4 (5166): pyruvate dehydrogenase kinase 4 [K00898; EC 2.7.11.2]
- MPC1 (51660): mitochondrial pyruvate carrier 1 [K22138]
- ATP5MC2 (517): ATP synthase membrane subunit c locus 2 [K02128]
- ATP5MC3 (518): ATP synthase membrane subunit c locus 3 [K02128]
- ATP5PF (522): ATP synthase peripheral stalk subunit F6 [K02131]
- PIK3CA (5290): phosphatidylinositol-4,5-bisphosphate 3-kinase catalytic subunit alpha [K00922; EC 2.7.1.153]
- PIK3CB (5291): phosphatidylinositol-4,5-bisphosphate 3-kinase catalytic subunit beta [K00922; EC 2.7.1.153]
- PIK3CD (5293): phosphatidylinositol-4,5-bisphosphate 3-kinase catalytic subunit delta [K00922; EC 2.7.1.153]
- PIK3R1 (5295): phosphoinositide-3-kinase regulatory subunit 1 [K02649]
- PIK3R2 (5296): phosphoinositide-3-kinase regulatory subunit 2 [K02649]
- PLCB2 (5330): phospholipase C beta 2 [K05858; EC 3.1.4.11]
- PLCB3 (5331): phospholipase C beta 3 [K05858; EC 3.1.4.11]
- PLCB4 (5332): phospholipase C beta 4 [K05858; EC 3.1.4.11]
- PLN (5350): phospholamban [K05852]
- ATP5PO (539): ATP synthase peripheral stalk subunit OSCP [K02137]
- NDUFB11 (54539): NADH:ubiquinone oxidoreductase subunit B11 [K11351]
- PPARA (5465): peroxisome proliferator activated receptor alpha [K07294]
- PPP1CA (5499): protein phosphatase 1 catalytic subunit alpha [K06269; EC 3.1.3.16]
- PPP1CB (5500): protein phosphatase 1 catalytic subunit beta [K06269; EC 3.1.3.16]
- PPP1CC (5501): protein phosphatase 1 catalytic subunit gamma [K06269; EC 3.1.3.16]
- PTPA (5524): protein phosphatase 2 phosphatase activator [K17605]
- PRKCA (5578): protein kinase C alpha [K02677; EC 2.7.11.13]
- PRKCB (5579): protein kinase C beta [K02677, K19662; EC 2.7.11.13, 2.7.11.13]
- PRKCD (5580): protein kinase C delta [K06068; EC 2.7.11.13]
- PRKCG (5582): protein kinase C gamma [K02677, K19663; EC 2.7.11.13, 2.7.11.13]
- PRKCZ (5590): protein kinase C zeta [K18952; EC 2.7.11.13]
- NDUFA12 (55967): NADH:ubiquinone oxidoreductase subunit A12 [K11352]
- MAPK8 (5599): mitogen-activated protein kinase 8 [K04440; EC 2.7.11.24]
- MAPK11 (5600): mitogen-activated protein kinase 11 [K04441; EC 2.7.11.24]
- MAPK9 (5601): mitogen-activated protein kinase 9 [K04440; EC 2.7.11.24]
- MAPK10 (5602): mitogen-activated protein kinase 10 [K04440; EC 2.7.11.24]
- MAPK13 (5603): mitogen-activated protein kinase 13 [K04441; EC 2.7.11.24]
- COXFA4L2 (56901): cytochrome c oxidase hypoxia associated subunit FA4L2 [K03948]
- PTEN (5728): phosphatase and tensin homolog [K01110; EC 3.1.3.16, 3.1.3.48, 3.1.3.67]
- RAC1 (5879): Rac family small GTPase 1 [K04392]
- RAC2 (5880): Rac family small GTPase 2 [K07860]
- RELA (5970): RELA proto-oncogene, NF-kB subunit [K04735]
- REN (5972): renin [K01380; EC 3.4.23.15]
- RYR2 (6262): ryanodine receptor 2 [K04962]
- MAPK12 (6300): mitogen-activated protein kinase 12 [K04441; EC 2.7.11.24]
- SDHA (6389): succinate dehydrogenase complex flavoprotein subunit A [K00234; EC 1.3.5.1]
- SDHB (6390): succinate dehydrogenase complex iron sulfur subunit B [K00235; EC 1.3.5.1]
- SDHC (6391): succinate dehydrogenase complex subunit C [K00236]
- SDHD (6392): succinate dehydrogenase complex subunit D [K00237]
- SLC2A1 (6513): solute carrier family 2 member 1 [K07299]
- SLC2A4 (6517): solute carrier family 2 member 4 [K07191]
- NCF1 (653361): neutrophil cytosolic factor 1 [K08011]
- SP1 (6667): Sp1 transcription factor [K04684]
- TGFB1 (7040): transforming growth factor beta 1 [K13375]
- TGFB2 (7042): transforming growth factor beta 2 [K13376]
- TGFB3 (7043): transforming growth factor beta 3 [K13377]
- TGFBR1 (7046): transforming growth factor beta receptor 1 [K04674; EC 2.7.11.30]
- TGFBR2 (7048): transforming growth factor beta receptor 2 [K04388; EC 2.7.11.30]
- TNNI3 (7137): troponin I3, cardiac type [K12044]
- UQCRB (7381): ubiquinol-cytochrome c reductase binding protein [K00417]
- UQCRC1 (7384): ubiquinol-cytochrome c reductase core protein 1 [K00414]
- UQCRC2 (7385): ubiquinol-cytochrome c reductase core protein 2 [K00415]
- UQCRFS1 (7386): ubiquinol-cytochrome c reductase, Rieske iron-sulfur polypeptide 1 [K00411; EC 7.1.1.8]
- UQCRH (7388): ubiquinol-cytochrome c reductase hinge protein [K00416]
- VDAC1 (7416): voltage dependent anion channel 1 [K05862]
- VDAC2 (7417): voltage dependent anion channel 2 [K15040]
- VDAC3 (7419): voltage dependent anion channel 3 [K15041]
- CAMK2A (815): calcium/calmodulin dependent protein kinase II alpha [K04515; EC 2.7.11.17]
- CAMK2B (816): calcium/calmodulin dependent protein kinase II beta [K04515; EC 2.7.11.17]
- CAMK2D (817): calcium/calmodulin dependent protein kinase II delta [K04515; EC 2.7.11.17]
- CAMK2G (818): calcium/calmodulin dependent protein kinase II gamma [K04515; EC 2.7.11.17]
- SLC25A31 (83447): solute carrier family 25 member 31 [K05863]
- COX4I2 (84701): cytochrome c oxidase subunit 4I2 [K02263]
- PIK3R3 (8503): phosphoinositide-3-kinase regulatory subunit 3 [K02649]
- COX7A2L (9167): cytochrome c oxidase subunit 7A2 like [K02270]
- COX5A (9377): cytochrome c oxidase subunit 5A [K02264]
- CD36 (948): CD36 molecule (CD36 blood group) [K06259]
- TBC1D4 (9882): TBC1 domain family member 4 [K17902]
- GFPT2 (9945): glutamine--fructose-6-phosphate transaminase 2 [K00820; EC 2.6.1.16]

Compounds on the reference map, across all species
H2O; ATP; NADPH; NADP+; Pyruvate; Acetyl-CoA; Hydrogen peroxide; D-Glucose; UDP-N-acetyl-alpha-D-glucosamine; Glutathione; Calcium cation; D-Fructose 6-phosphate; D-Glucose 6-phosphate; D-Fructose; D-Glyceraldehyde 3-phosphate; Glutathione disulfide; Fatty acid; Diacylglycerol; N-Acylsphingosine; 3-Phospho-D-glyceroyl phosphate; L-Carnitine; D-Glucosamine 6-phosphate; Starch; Nitric oxide; Methylglyoxal; Superoxide; D-Sorbitol; Angiotensin I; Angiotensin II; Long-chain acyl-CoA; Phosphatidylinositol-3,4,5-trisphosphate; alpha-D-Glucosamine 1-phosphate; Hydroxyl radical; [Protein]-N(epsilon)-(carboxymethyl)lysine; [Protein]-N(epsilon)-(carboxyethyl)lysine; [Protein]-pyrraline; [Protein]-pentosidine; Fructose 3-phosphate; 3-Deoxyglucosone

Diseases
- Diabetic cardiomyopathy (H02498)

Related pathways
- Glycolysis / Gluconeogenesis; Citrate cycle (TCA cycle); Oxidative phosphorylation; Amino sugar and nucleotide sugar metabolism; PPAR signaling pathway; Sphingolipid signaling pathway; mTOR signaling pathway; Apoptosis; Cardiac muscle contraction; TGF-beta signaling pathway; Renin-angiotensin system; Insulin signaling pathway; Type II diabetes mellitus; Insulin resistance; AGE-RAGE signaling pathway in diabetic complications; Type I diabetes mellitus

References
- Riehle C and Bauersachs J. Of mice and men: models and mechanisms of diabetic cardiomyopathy. Basic Res Cardiol 114:2 (2018) doi:10.1007/s00395-018-0711-0
- Huynh K et al. Diabetic cardiomyopathy: mechanisms and new treatment strategies targeting antioxidant signaling pathways. Pharmacol Ther 142:375-415 (2014) doi:10.1016/j.pharmthera.2014.01.003
- Lorenzo-Almoros A et al. Diagnostic approaches for diabetic cardiomyopathy. Cardiovasc Diabetol 16:28 (2017) doi:10.1186/s12933-017-0506-x
- Tan Y et al. Mechanisms of diabetic cardiomyopathy and potential therapeutic strategies: preclinical and clinical evidence. Nat Rev Cardiol 17:585-607 (2020) doi:10.1038/s41569-020-0339-2
- Zamora M and Villena JA. Contribution of Impaired Insulin Signaling to the Pathogenesis of Diabetic Cardiomyopathy. Int J Mol Sci 20:E2833 (2019) doi:10.3390/ijms20112833
- Palomer X et al. Emerging Actors in Diabetic Cardiomyopathy: Heartbreaker Biomarkers or Therapeutic Targets? Trends Pharmacol Sci 39:452-467 (2018) doi:10.1016/j.tips.2018.02.010
- Mishra PK et al. Diabetic Cardiomyopathy: An Immunometabolic Perspective. Front Endocrinol (Lausanne) 8:72 (2017) doi:10.3389/fendo.2017.00072
- Chong CR et al. Metabolic Remodeling in Diabetic Cardiomyopathy. Cardiovasc Res 113:422-430 (2017) doi:10.1093/cvr/cvx018
- Brownlee M. Biochemistry and molecular cell biology of diabetic complications. Nature 414:813-20 (2001) doi:10.1038/414813a
- Gollmer J et al. Established and Emerging Mechanisms of Diabetic Cardiomyopathy. J Lipid Atheroscler 8:26-47 (2019) doi:10.12997/jla.2019.8.1.26
- Boudina S and Abel ED. Diabetic cardiomyopathy revisited. Circulation 115:3213-23 (2007) doi:10.1161/CIRCULATIONAHA.106.679597
- Varma U et al. Molecular mechanisms of cardiac pathology in diabetes - Experimental insights. Biochim Biophys Acta Mol Basis Dis 1864:1949-1959 (2018) doi:10.1016/j.bbadis.2017.10.035
- Mandavia CH et al. Molecular and metabolic mechanisms of cardiac dysfunction in diabetes. Life Sci 92:601-8 (2013) doi:10.1016/j.lfs.2012.10.028
- Falcao-Pires I and Leite-Moreira AF. Diabetic cardiomyopathy: understanding the molecular and cellular basis to progress in diagnosis and treatment. Heart Fail Rev 17:325-44 (2012) doi:10.1007/s10741-011-9257-z
- Westermeier F et al. New Molecular Insights of Insulin in Diabetic Cardiomyopathy. Front Physiol 7:125 (2016) doi:10.3389/fphys.2016.00125
- Randhawa VK et al. How Diabetes and Heart Failure Modulate Each Other and Condition Management. Can J Cardiol S0828-282X(20)31115-6 (2020) doi:10.1016/j.cjca.2020.11.014
- Athithan L et al. Diabetic cardiomyopathy: Pathophysiology, theories and evidence to date. World J Diabetes 10:490-510 (2019) doi:10.4239/wjd.v10.i10.490
- Murarka S and Movahed MR. Diabetic cardiomyopathy. J Card Fail 16:971-9 (2010) doi:10.1016/j.cardfail.2010.07.249
- Thomas CM et al. Cardiac-specific suppression of NF-kappaB signaling prevents diabetic cardiomyopathy via inhibition of the renin-angiotensin system. Am J Physiol Heart Circ Physiol 307:H1036-45 (2014) doi:10.1152/ajpheart.00340.2014
- Brahma MK et al. My Sweetheart Is Broken: Role of Glucose in Diabetic Cardiomyopathy. Diabetes Metab J 41:1-9 (2017) doi:10.4093/dmj.2017.41.1.1
- Singh VP et al. Intracellular angiotensin II production in diabetic rats is correlated with cardiomyocyte apoptosis, oxidative stress, and cardiac fibrosis. Diabetes 57:3297-306 (2008) doi:10.2337/db08-0805
- Singh VP et al. Activation of the intracellular renin-angiotensin system in cardiac fibroblasts by high glucose: role in extracellular matrix production. Am J Physiol Heart Circ Physiol 294:H1675-84 (2008) doi:10.1152/ajpheart.91493.2007
- Jia G et al. Insulin resistance and hyperinsulinaemia in diabetic cardiomyopathy. Nat Rev Endocrinol 12:144-53 (2016) doi:10.1038/nrendo.2015.216
- Kim JA et al. Role of mitochondrial dysfunction in insulin resistance. Circ Res 102:401-14 (2008) doi:10.1161/CIRCRESAHA.107.165472
- Ormazabal V et al. Association between insulin resistance and the development of cardiovascular disease. Cardiovasc Diabetol 17:122 (2018) doi:10.1186/s12933-018-0762-4
- Evangelista I et al. Molecular Dysfunction and Phenotypic Derangement in Diabetic Cardiomyopathy. Int J Mol Sci 20:E3264 (2019) doi:10.3390/ijms20133264
- Joshi M et al. Conundrum of pathogenesis of diabetic cardiomyopathy: role of vascular endothelial dysfunction, reactive oxygen species, and mitochondria. Mol Cell Biochem 386:233-49 (2014) doi:10.1007/s11010-013-1861-x
- Knapp M et al. Vascular endothelial dysfunction, a major mediator in diabetic cardiomyopathy. Acta Pharmacol Sin 40:1-8 (2019) doi:10.1038/s41401-018-0042-6
- Asbun J and Villarreal FJ. The pathogenesis of myocardial fibrosis in the setting of diabetic cardiomyopathy. J Am Coll Cardiol 47:693-700 (2006) doi:10.1016/j.jacc.2005.09.050
- Levick SP and Widiapradja A. The Diabetic Cardiac Fibroblast: Mechanisms Underlying Phenotype and Function. Int J Mol Sci 21:E970 (2020) doi:10.3390/ijms21030970
